# Casp2
Organism: Mus musculus
Protein name: Caspase-2

Ligands in cell-cell communication lists:
Bid (BH3-interacting domain death agonist): listed by Ding 2016